Relations of Homo sapiens ZDHHC1 in Comparative Toxicogenomics Database, through Pathway Commons
This database curates links between chemicals and genes. Its gene-to-gene pairs are inferred by rule, often only because both genes are linked to the same chemical, so the cited papers may not show a direct effect.

ZDHHC1 has its expression controlled by INS [PMID 28628672].
ZDHHC1 is affected by 17beta-estradiol [PMID 31614463]; 3-isobutyl-1-methyl-7H-xanthine [PMID 28628672]; 4,4'-sulfonyldiphenol [PMID 28628672]; aristolochic acid A [PMID 33212167]; benzo[a]pyrene [PMID 27901495]; bisphenol A [PMID 31601247]; cisplatin [PMID 27392435]; dexamethasone [PMID 28628672]; formaldehyde [PMID 27664576]; fulvestrant [PMID 31601247]; indometacin [PMID 28628672]; sunitinib [PMID 31533062]; temozolomide [PMID 31758290].